Curated lipid reactions of one Rattus norvegicus enzyme (SwissLipids):

- 1-(9Z-octadecenoyl)-sn-glycero-3-phosphoethanolamine + H2O => H+ + 1-(9Z-octadecenoyl)-sn-glycero-3-phosphate + ethanolamine [RHEA:38928]
- H2O + 1-(9Z-octadecenoyl)-sn-glycero-3-phospho-L-serine => H+ + 1-(9Z-octadecenoyl)-sn-glycero-3-phosphate + L-serine [RHEA:38932]
- 1-dodecanoyl-sn-glycero-3-phosphocholine + H2O => 1-dodecanoyl-sn-glycero-3-phosphate + H+ + choline [RHEA:38992]
- H2O + 1-tetradecanoyl-sn-glycero-3-phosphocholine => H+ + choline + 1-tetradecanoyl-sn-glycero-3-phosphate [RHEA:38984]
- 1-(9Z-octadecenoyl)-sn-glycero-3-phosphocholine + H2O => choline + H+ + 1-(9Z-octadecenoyl)-sn-glycero-3-phosphate [RHEA:38916]
- 1-decanoyl-sn-glycero-3-phosphocholine + H2O => choline + 1-decanoyl-sn-glycero-3-phosphate + H+ [RHEA:41132]
- 1-(9Z,12Z)-octadecadienoyl-sn-glycero-3-phosphocholine + H2O => choline + H+ + 1-(9Z,12Z-octadecadienoyl)-sn-glycero-3-phosphate [RHEA:41136]
- 1-(5Z,8Z,11Z,14Z-eicosatetraenoyl)-sn-glycero-3-phosphocholine + H2O => choline + H+ + 1-(5Z,8Z,11Z,14Z-eicosatetraenoyl)-sn-glycero-3-phosphate [RHEA:41140]
- H2O + 1-O-hexadecyl-sn-glycero-3-phosphocholine => choline + 1-O-hexadecyl-sn-glycero-3-phosphate + H+ [RHEA:41144]
- 1-hexadecanoyl-sn-glycero-3-phosphocholine + H2O => 1-hexadecanoyl-sn-glycero-3-phosphate + choline + H+ [RHEA:38976]
- H2O + 1,2-dioctanoyl-sn-glycero-3-phosphocholine => 1,2-dioctanoyl-sn-glycero-3-phosphate + H+ + choline [RHEA:41417]
- 1,2-didecanoyl-sn-glycero-3-phosphocholine + H2O => 1,2-didecanoyl-sn-glycero-3-phosphate + choline + H+ [RHEA:41413]
- 1-O-(1Z-alkenyl)-sn-glycero-3-phosphocholine + H2O => 1-O-(1Z-alkenyl)-sn-glycero-3-phosphate + H+ + choline [RHEA:41589]

The entry described above is Enpp2 (Autotaxin, Q64610), Rattus norvegicus.